Color into cryptochrome (yellow), phytochrome (light blue), clock genes (orange), light-dependent downstream genes (light green), and other relevant genes (gray)
Network Inference, Analysis, and Modeling in Systems Biology. Réka Albert. Plant Cell. 2007 Nov;19(11):3327-3338. PMC2174897, F2

Illustration of Network Inference: The Predicted Pathway of the Circadian Regulatory System of Arabidopsis According to .The network nodes (ovals) represent genes and are differentiated by color into cryptochrome (yellow), phytochrome (light blue), clock genes (orange), light-dependent downstream genes (light green), and other relevant genes (gray). The edges (lines) represent inferred causal relationships in a spectrum between activation (red) and repression (blue). Edges corresponding to activation are additionally marked by terminating arrows, and inhibitory edges are marked by terminating blunt segments. Combinatorial regulation is indicated by edge junctions shown as filled squares or circles. A filled square attached to a line indicates where an edge starting from a regulatory node bifurcates to affect several downstream nodes. A filled circle attached to a line indicates the case when several upstream nodes regulate the same target node. Figure reproduced from .

Candidate Homo sapiens genes, from OCR of the figure and alias matching: GNAI2, GNAI3, GNAO1, GNAI1, GNAZ, GNAT2, LYST, CRY2, ACP7, GNAT1, GNAT3
